LPS core biosynthesis in Xanthomonas oryzae pv. oryzae (strain MAFF 311018)

Class: Bacterial outer membrane biogenesis

Member: 3-deoxy-D-manno-octulosonic acid kinase, gene kdkA (XOO0957), UniProt Q2P6W5, EC 2.7.1.166
  an alpha-Kdo-(2->6)-lipid IVA + ATP = a 4-O-phospho-alpha-Kdo-(2->6)-lipid IVA + ADP + H(+) [RHEA:74271]
  Location: Cell inner membrane; Peripheral membrane protein; Cytoplasmic side
  Function: Catalyzes the ATP-dependent phosphorylation of the 3-deoxy-D-manno-octulosonic acid (Kdo) residue in Kdo-lipid IV(A) at the 4-OH position.
  Evidence for the pathway: by sequence model
